HTCS_Man-3 regulon
Bacteroides fragilis NCTC 9343, RegPrecise 3

Biological process: Alpha-mannans utilization
Effector: Alpha-mannans
Regulator family: [Other]
Regulator locus tag: BF3301
Regulog: HTCS_Man-3 - Bacteroidaceae
Regulator type: Transcription factor
Size: 1 genes in 1 operons
Method: comparative genomics reconstruction; positions are relative to the first gene's start codon

Regulated operons:
Operon manF3
  Site: ATACGATTTCGGGACA-(5)-ATCCAAATTTATGTCA at -238 (score 8.2)
  manF3 (BF3308): Putative mannan endo-1,6-alpha-mannosidase, GH76 family
